MNXR175823: RXN-10767.c

Reaction: H(+) + methanol + a jasmonate = methyl (-)-jasmonate + H2O
Mass and charge balanced.
Compounds:
- H(+) (MNXM1; mnx:PROTON), H, charge 1, SMILES [H+]
- methanol (MNXM729799; chebi:17790), CH4O, charge 0, SMILES [H]OC([H])([H])[H]
- a jasmonate (MNXM733251; chebi:136184), C12H17O3, charge -1, SMILES CC/C=C\CC1C(=O)CCC1CC(=O)[O-]
- methyl (-)-jasmonate (MNXM3660; chebi:15929), C13H20O3, charge 0, SMILES CC/C=C\C[C@H]1C(=O)CC[C@@H]1CC(=O)OC
- H2O (WATER; mnx:WATER), H2O, charge 0, SMILES [H]O[H]
EC numbers: 3.1.1.1 (carboxylesterase)

The same reaction in each source database:
- ModelSEED rxn21107 (RXN-10767.c): H2O + Methyl-Jasmonates = H+ + Methanol + Jasmonic-Acids
- ModelSEED rxn38307 (RXN-10767.e): H2O + Methyl-Jasmonates = H+ + Methanol + Jasmonic-Acids
- ModelSEED rxn38308 (RXN-10767.v): H2O + Methyl-Jasmonates = H+ + Methanol + Jasmonic-Acids
